Reaction: L-threonine + L-glutamate = Glutamyl-Threonine + H2O
Mass and charge balanced.

The same reaction in each source database:
- BiGG: L-Glutamate + L-Threonine = H2O H2O + Glutamyl-Threonine
- VMH: Water + Glutamyl-Threonine => L-glutamate + L-threonine

Names: Metabolism (Formation/Degradation) of GluThr

Source identifiers: BiGG GLUTHRr, VMH GLUTHRr
MetaNetX MNXR157838
